a peptidoglycan with L,D cross-links  (mycobacteria) (cpd23185) in ModelSEED biochemistry

formula C198H307N28O87P2R3, charge -10, mass 4542.0; SMILES *O[C@@H]1O[C@H](CO)[C@@H](O[C@@H]2O[C@H](CO)[C@@H](O[C@@H]3O[C@H](CO)[C@@H](O[C@@H]4O[C@H](CO)[C@@H](O*)[C@H](O)[C@H]4NC(C)=O)[C@H](O[C@H](C)C(=O)N[C@@H](C)C(=O)N[C@H](CCC(=O)N[C@@H](CCC[C@@H]([NH3+])C(=O)N[C@H](CCC[C@H](NC(=O)CC[C@@H](NC(=O)[C@H](C)NC(=O)[C@@H](C)O[C@@H]4[C@@H](NC(C)=O)[C@H](O[C@H]5[C@H](O)[C@@H](NC(C)=O)[C@H](O[C@H]6[C@H](O[C@H](C)C(=O)N[C@@H](C)C(=O)N[C@H](CCC(=O)N[C@@H](CCC[C@@H]([NH3+])C(=O)[O-])C(=O)N[C@H](C)C(=O)[O-])C(=O)[O-])[C@@H](NC(C)=O)[C@@H](OP(=O)([O-])OP(=O)([O-])OC/C=C(/C)CC/C=C(/C)CC/C=C(/C)CC/C=C(/C)CC/C=C(/C)CC/C=C(/C)CC/C=C(/C)CC/C=C(\C)CC/C=C(\C)CCC=C(C)C)O[C@@H]6CO)O[C@@H]5CO)O[C@H](CO)[C@H]4O[C@@H]4O[C@H](CO)[C@@H](O*)[C@H](O)[C@H]4NC(C)=O)C(=O)[O-])C(=O)N[C@H](C)C(=O)[O-])C(=O)[O-])C(=O)N[C@H](C)C(=O)[O-])C(=O)[O-])[C@H]3NC(C)=O)[C@H](O)[C@H]2NC(C)=O)[C@H](O[C@H](C)C(=O)N[C@@H](C)C(=O)N[C@H](CCC(=O)N[C@@H](CCC[C@@H]([NH3+])C(=O)[O-])C(=O)N[C@H](C)C(=O)[O-])C(=O)[O-])[C@H]1NC(C)=O

Synonyms: a peptidoglycan with L,D cross-links (mycobacteria)

MetaCyc CPD-11999

Formed in:
- 4 H2O + 2 [N-acetylglucosamine-N-acetylmuramoyl-L-alanyl-D-glutamyl-L-lysyl-D-alanyl-D-alanine]2 diphospho-decaprenyl <=> 4 D-Alanine + (2Z,6Z,10Z,14Z,18Z,22Z,26Z,30Z,34E)-Decaprenyl diphosphate + a peptidoglycan with L,D cross-links  (mycobacteria) (rxn21326)
- 3 H2O + a peptidoglycan internal segment (mycobacteria) + a nascent peptidoglycan (mycobacteria) <=> 4 D-Alanine + a peptidoglycan with L,D cross-links  (mycobacteria) (rxn60284)